Ligand: KIN-8741
Type: synthetic organic

Targets:
MET proto-oncogene, receptor tyrosine kinase [MET] (inhibitor, inhibition; pIC50 8.0; human; PMID 40459881)